RU 43044
Mus musculus, Comparative Toxicogenomics Database, MeSH C085917

Interactions in context:
- [RU 43044 binds to and results in decreased activity of NR3C1 protein] inhibits the reaction [Methamphetamine results in increased secretion of Dopamine] (PMID 18925659)
- [RU 43044 binds to and results in decreased activity of NR3C1 protein] which results in decreased susceptibility to Methamphetamine (PMID 18925659)
